Acetylcholine receptor, alpha1-beta1-gamma-delta
Organism: Torpedo marmorata
Complex Portal accession: CPX-2635
Also called: acetylcholine receptor; alpha1/beta1/gamma/delta; acetylcholine-gated ion channel complex; acetylcholine-gated receptor-channel complex; cholinergic receptor complex, alpha1-beta1-gamma-delta; ionotropic acetylcholine receptor complex; acetylcholine-gated cation channel complex; acetylcholine-gated receptor complex
Assembly: Heteropentamer

A ligand-gated ion channel receptor complex that is sensitive to achetylcholine. Ligand binding causes a conformational change of the receptor resulting in the formation of a pore that is permeable to Na+ and/or Ca2+ (inward) and K+ (outward) thereby depolarising the neuron and ultimately producing muscle contractions. Mediates fast, short-lived synaptic transmission of neurotransmitters.

Properties: Consists of 5 subunits, 2x(alpha1), beta1, gamma and delta subunits. alpha-gamma and alpha-delta subunit interfaces form the ligand binding sites. The alpha subunit always supplies the ‘plus’-side of the ligand binding interface and determines ligand affinity whilst the other subunits supply the ‘minus’-binding side and determine ligand selectivity. The beta1 subunit can only occupy the 5th position and does not contribute to the ligand binding interfaces. Each subunit has four transmembrane domains and the transmembrane domains 2 line the channel influencing channel conductance and ion selectivity. Signal sequences guide cotranslational assembly in the ER membrane. Palmitoylation of cysteine residues during assembly influence cell-specific expression on the plasma membrane. N-linked, NH2-terminal glycosylation is required for insertion into the plasma membrane. Phosphorylation of the cytoplasmic loop regulates assembly, expression and function. MW ~290 kD for pentamer.

Gene Ontology: acetylcholine-gated cation channel activity (GO:0022848); acetylcholine binding (GO:0042166); acetylcholine receptor signaling pathway (GO:0095500); nicotinic acetylcholine-gated receptor-channel complex (GO:0005892)

Components:
1. CHRNA1 processed chain (Acetylcholine receptor subunit alpha, UniProt P02711-PRO_0000000311), 2 copies
2. UniProt Q6S3H8, 1 copy
3. UniProt Q6S3H9, 1 copy
4. UniProt Q6S3I0, 1 copy

Ligands: acetylcholine (CHEBI:15355)
PDB structures: 2bg9, 4boi, 4bor, 4bot, 4aq5, 4bon, 4bog, 4boo, 4aq9
Evidence: physical interaction evidence used in manual assertion (ECO:0000353)
References: PMID 23754381, PMID 15701510, PMID 22841691, PMID 12827192, PMID 3838201